1,4-dihydroxy-2-naphthoate biosynthesis in Mycobacterium bovis (strain ATCC BAA-935 / AF2122/97)

Class: Quinol/quinone metabolism

Sub-pathway: 1,4-dihydroxy-2-naphthoate from chorismate
Step 2 of 7: 2-succinyl-5-enolpyruvyl-6-hydroxy-3-cyclohexene-1-carboxylate synthase, gene menD (BQ2027_MB0570), UniProt Q7U1S4, EC 2.2.1.9
  isochorismate + 2-oxoglutarate + H(+) = 5-enolpyruvoyl-6-hydroxy-2-succinyl-cyclohex-3-ene-1-carboxylate + CO2 [RHEA:25593]
  Cofactors: Mg(2+), Mn(2+), thiamine diphosphate
  Function: Catalyzes the thiamine diphosphate-dependent decarboxylation of 2-oxoglutarate and the subsequent addition of the resulting succinic semialdehyde-thiamine pyrophosphate anion to isochorismate to yield 2-succinyl-5-enolpyruvyl-6-hydroxy-3-cyclohexene-1-carboxylate (SEPHCHC).
  Evidence for the pathway: by sequence model
Step 4 of 7: o-succinylbenzoate synthase, gene menC (BQ2027_MB0568), UniProt P65426, EC 4.2.1.113
  (1R,6R)-6-hydroxy-2-succinyl-cyclohexa-2,4-diene-1-carboxylate = 2-succinylbenzoate + H2O [RHEA:10196]
  Cofactors: a divalent metal cation
  Evidence for the pathway: by sequence model
